RHEA:44548: an (omega-1)-ethyl fatty acid + reduced [NADPH--hemoprotein reductase] + O2 = an (omega-1)-hydroxy fatty acid + oxidized [NADPH--hemoprotein reductase] + H2O + H(+)

Left side:
- an (omega-1)-ethyl fatty acid [(ω−1)-ethyl fatty acid anion]: CHEBI:84493; formula C3H5O2R, charge -1; SMILES CC*C(=O)[O-]
- reduced [NADPH--hemoprotein reductase]: GENERIC:11964; reactive part FMNH2 (CHEBI:57618)
- O2 [dioxygen]: CHEBI:15379; formula O2, charge 0; SMILES O=O
Right side:
- an (omega-1)-hydroxy fatty acid [(ω−1)-hydroxy fatty acid anion]: CHEBI:84497; formula C3H5O3R, charge -1; SMILES CC(O)*C(=O)[O-]
- oxidized [NADPH--hemoprotein reductase]: GENERIC:11965; reactive part FMN (CHEBI:58210)
- H2O [water]: CHEBI:15377; formula H2O, charge 0; SMILES O
- H(+) [hydron]: CHEBI:15378; formula H, charge 1; SMILES [H+]
Reaction SMILES (left to right): CC*C(=O)[O-].CC1=C(C)C=C2C(=C1)NC1=C(NC(=O)NC1=O)N2C[C@H](O)[C@H](O)[C@H](O)COP(=O)([O-])[O-].O=O>>CC(O)*C(=O)[O-].CC1=C(C)C=C2C(=C1)/N=C1/C(=O)[N-]C(=O)N=C1N2C[C@H](O)[C@H](O)[C@H](O)COP(=O)([O-])[O-].[H]O[H].[H+]
Status: approved, chemically balanced.
Gene Ontology function: GO:0120502 fatty acid omega-1 hydroxylase activity
Specific form of: an organic molecule + reduced [NADPH--hemoprotein reductase] + O2 = an alcohol + oxidized [NADPH--hemoprotein reductase] + H2O + H(+) (RHEA:17149)
General form of 3 reaction(s):
- dodecanoate + reduced [NADPH--hemoprotein reductase] + O2 = 11-hydroxydodecanoate + oxidized [NADPH--hemoprotein reductase] + H2O + H(+) (RHEA:39751)
- (5Z,8Z,11Z,14Z)-eicosatetraenoate + reduced [NADPH--hemoprotein reductase] + O2 = 19-hydroxy-(5Z,8Z,11Z,14Z)-eicosatetraenoate + oxidized [NADPH--hemoprotein reductase] + H2O + H(+) (RHEA:39759)
- an (omega-1)-ethyl fatty acid + reduced [NADPH--hemoprotein reductase] + O2 = an (omega-1)-hydroxy-long-chain fatty acid + oxidized [NADPH--hemoprotein reductase] + H2O + H(+) (RHEA:60936)

Literature: PMID:17112342
